References for The Light-controlled Azobenzene-based Amphiphilic Molecular Ion Channel (AAM-IC) Family (TC 1.D.39)

Liu, T., C. Bao, H. Wang, Y. Lin, H. Jia, and L. Zhu. (2013). Light-controlled ion channels formed by amphiphilic small molecules regulate ion conduction via cis-trans photoisomerization. Chem Commun (Camb) 49: 10311-10313.